A KEGG ortholog group

Functional classification
* KEGG Orthology (KO) > Brite Hierarchies > Protein families: genetic information processing > Membrane trafficking
* Membrane trafficking > Endocytosis > Clathrin-mediated endocytosis > Others

Name of this ortholog: raftlin
KEGG ortholog K27926
Symbol: RFTN

Genes in model organisms
* Homo sapiens (human): RFTN2, RFTN1
* Mus musculus (house mouse): Rftn2, Rftn1
* Rattus norvegicus (rat): Rftn2, Rftn1
* Danio rerio (zebrafish): rftn1a, rftn1b, rftn2

References
* Saeki K et al. The B cell-specific major raft protein, Raftlin, is necessary for the integrity of lipid raft and BCR signal transduction. EMBO J 22:3015-26 (2003) PMID:12805216
* Tatematsu M et al. Raftlin Controls Lipopolysaccharide-Induced TLR4 Internalization and TICAM-1 Signaling in a Cell Type-Specific Manner. J Immunol 196:3865-76 (2016) PMID:27022195
